Type: protein
Organism: Homo sapiens

Curated causal relations that act on it:
ETV3 (ETS translocation variant 3) represses the expression of [this protein] by transcriptional regulation.
  Evidence (PMID 22028472; Mus musculus, NIH-3T3 cell): ETV3 target genes including etv3, [this protein], and dusp6 provide negative feedback regulation of ETV3 production and activity. Negative feedback along with constitutive instability may serve to tightly regulate ETV3 abundance. Our date suggest that phosphorylation by ERK2 relieves repression by ETV3, allowing activation of cell cycle control genes including myc, components of the NF-κB pathway, and genes required form RNA processing and translation.

Regulated entity: DDX20
Identifier: Q9UHI6
Protein name: Probable ATP-dependent RNA helicase DDX20